Therapeutic Approaches Targeting Proteostasis in Kidney Disease and Fibrosis
Therapeutic Approaches Targeting Proteostasis in Kidney Disease and Fibrosis. Jia-Huang Chen, et al. Int J Mol Sci. 2021 Aug;22(16):8674. PMC8395452, F1

The IRE1-XBP1-related UPRs pathways played pathological and therapeutic roles in kidney disease. (a) Unfolded proteins bind to BiP and allow the activation of IRE1 to occur through its dimerization and trans-autophosphorylation. IRE1 phosphorylation as indicated p in the yellow cycle. Activated IRE1 splices the mRNA of XBP1u to form spliced XBP1 (XBP1s) mRNA, which encodes XBP1s protein then translocates to the nucleus, inducing genes that are thought to be generally cytoprotective, such as chaperones, trafficking associators, ERAD-related proteins. (b) Evidence shows that XBP1 knockout makes cells sensitive to oxidative stress, an important insult to kidney injury. Combining the XBP1 knockout model with genetically induced ER stress in the kidney leads to severe albuminuria, glomerulosclerosis, and renal failure. (c) XBP1s could directly induce angiogenin (ANG) expression in renal epithelial cells, which has been proven to protect cells and attenuate adverse effects caused by ER stress. (d) Severe ER stress triggers cell death through the IRE1-TRAF2-JNK pathway in many kinds of kidney diseases. Quercetin, a natural flavonoid, has been demonstrated to inhibit the IRE1-TRAF2-JNK pathway in unilateral ureteral obstruction (UUO), diabetic nephropathy, and cadmium-induced kidney injury. It might be a strong therapeutic option for the targeting of UPRs.
